References for The Copper Resistance (CopD) Family (TC 9.B.62)

Brown, N.L., S.R. Barrett, J. Camakaris, B.T. Lee, and D.A. Rouch. (1995). Molecular genetics and transport analysis of the copper-resistance determinant (pco) from Escherichia coli plasmid pRJ1004. Mol. Microbiol. 17: 1153-1166.
Lee, S.M., G. Grass, C. Rensing, S.R. Barrett, C.J.D. Yates, J.V. Stoyanov, and N.L. Brown. (2002). The Pco proteins are involved in periplasmic copper handling in Escherichia coli. Biochem. Biophys. Res. Commun. 295: 616-620.
Mills, S.D., C.A. Jasalavich, and D.A. Cooksey. (1993). A two-component regulatory system required for copper-inducible expression of the copper resistance operon of Pseudomonas syringae. J. Bacteriol. 175: 1656-1664.
Morosov, X., C.F. Davoudi, M. Baumgart, M. Brocker, and M. Bott. (2018). The copper-deprivation stimulon of comprises proteins for biogenesis of the actinobacterial cytochrome - supercomplex. J. Biol. Chem. 293: 15628-15640.
Rehan, M., T. Furnholm, R.H. Finethy, F. Chu, G. El-Fadly, and L.S. Tisa. (2014). Copper tolerance in Frankia sp. strain EuI1c involves surface binding and copper transport. Appl. Microbiol. Biotechnol. 98: 8005-8015.
Silver, S. and G. Ji. (1994). Newer systems for bacterial resistances to toxic heavy metals. Environ Health Perspect 102Suppl3: 107-113.
Williams, C.L., H.M. Neu, Y.A. Alamneh, R.M. Reddinger, A.C. Jacobs, S. Singh, R. Abu-Taleb, S.L.J. Michel, D.V. Zurawski, and D.S. Merrell. (2020). Characterization of Copper Resistance Reveals a Role in Virulence. Front Microbiol 11: 16.